Relations of Homo sapiens L3MBTL2 in Comparative Toxicogenomics Database, through Pathway Commons
Pathway Commons computed the links between genes from records about chemicals. Many just mean that two genes share a chemical or a treatment in the cited papers.

L3MBTL2 has its expression controlled by INS [PMID 28628672].
L3MBTL2 is affected by 3-isobutyl-1-methyl-7H-xanthine [PMID 28628672]; Aflatoxin B2 alpha [PMID 30157460]; Arsenic [PMID 25304211]; FR900359 [PMID 37730182]; aflatoxin B1 [PMID 21641981, 22100608, 30157460]; benzo[a]pyrene [PMID 30157460]; benzo[e]pyrene [PMID 30157460]; bisphenol F [PMID 28628672]; cadmium atom [PMID 35301059]; coumarin [PMID 35688186]; cylindrospermopsin [PMID 24921660]; dexamethasone [PMID 28628672]; indometacin [PMID 28628672]; methapyrilene [PMID 30157460]; quercetin [PMID 35688186]; trichostatin A [PMID 24935251]; urethane [PMID 28818685]; valproic acid [PMID 25979313].